Casini2022 - Methanothermobacter marburgensis Marburg (BioModels MODEL2211290003): Formate
Organism: Methanothermobacter marburgensis str. Marburg
1 reaction and 2 genes.

1. FdhAB: Formate dehydrogenase for purine synthesis (FDHf420), EC 1.17.98.3
   CO2 + reduced coenzyme F420 (8-hydroxy-5-deazaflavin) -> oxidized coenzyme F420 (8-hydroxy-5-deazaflavin) + formate + 2 Intracellular proton, H+_c  (cytosol)
   Genes: ISG34_07515 and ISG34_07520

Genes: ISG34_07515, ISG34_07520